Reduction fo Pigmentation pattern leads to Decrease, Population growth rate
Key event relationship 1895, AOP-Wiki
Upstream event: Reduction fo Pigmentation pattern
Downstream event: Decrease, Population growth rate

Part of:
- Inhibition of tyrosinase leads to decreased population in fish (AOP 292)